Lhb
Organism: Mus musculus
Protein name: Lutropin subunit beta

Receptors in cell-cell communication lists:
Lhcgr (Lutropin-choriogonadotropic hormone receptor): listed by Baccin 2020, Cain 2020, CellChatDB v2, CellTalkDB, LIANA mouse consensus, NicheNet v1, Yuzwa 2016; LHB signalling; secreted signaling; KEGG: mmu04080; secreted ligand; curators' verdict: not expressed; PMID 16467256, 27177499, 29111305, 3470775, 12727981, 1922095
Adcyap1r1 (Pituitary adenylate cyclase-activating polypeptide type I receptor): listed by LIANA mouse consensus, NicheNet v1; predicted
Adrb2 (Beta-2 adrenergic receptor): listed by LIANA mouse consensus, NicheNet v1; predicted
Adrb3 (Beta-3 adrenergic receptor): listed by LIANA mouse consensus, NicheNet v1; predicted
Gpr20 (G protein-coupled receptor 20): listed by LIANA mouse consensus, NicheNet v1; predicted
Gpr84 (G protein-coupled receptor 84): listed by LIANA mouse consensus, NicheNet v1; predicted
Pth1r (Parathyroid hormone/parathyroid hormone-related peptide receptor): listed by LIANA mouse consensus, NicheNet v1; predicted
Ramp2 (Receptor activity-modifying protein 2): listed by LIANA mouse consensus, NicheNet v1; predicted
Ramp3 (Receptor activity-modifying protein 3): listed by LIANA mouse consensus, NicheNet v1; predicted
Tshr (Thyrotropin receptor): listed by LIANA mouse consensus, NicheNet v1; predicted
Vipr1 (Vasoactive intestinal polypeptide receptor 1): listed by LIANA mouse consensus, NicheNet v1; predicted
Adora2a (Adenosine receptor A2a): listed by NicheNet v1; predicted
Adora2b (Adenosine receptor A2b): listed by NicheNet v1; predicted
Adrb1 (Beta-1 adrenergic receptor): listed by NicheNet v1; predicted
Avpr2 (Vasopressin V2 receptor): listed by NicheNet v1; predicted
Calcr (Calcitonin receptor): listed by NicheNet v1; predicted
Calcrl (Calcitonin gene-related peptide type 1 receptor): listed by NicheNet v1; predicted
Crhr1 (Corticotropin-releasing hormone receptor 1): listed by NicheNet v1; predicted
Crhr2 (Corticotropin-releasing hormone receptor 2): listed by NicheNet v1; predicted
Drd1 (Dopamine receptor D1): listed by NicheNet v1; predicted
Drd5 (Dopamine receptor D5): listed by NicheNet v1; predicted
Fshr (Follicle-stimulating hormone receptor): listed by NicheNet v1; predicted
Gcgr (Glucagon receptor): listed by NicheNet v1; predicted
Ghrhr (Growth hormone-releasing hormone receptor): listed by NicheNet v1; predicted
Gipr (Gastric inhibitory polypeptide receptor): listed by NicheNet v1; predicted
Glp1r (Glucagon-like peptide 1 receptor): listed by NicheNet v1; predicted
Glp2r (Glucagon-like peptide 2 receptor): listed by NicheNet v1; predicted
Gpbar1 (G protein-coupled bile acid receptor 1): listed by NicheNet v1; predicted
Gpr15 (G protein-coupled receptor 15): listed by NicheNet v1; predicted
Gpr150 (Probable G protein-coupled receptor 150): listed by NicheNet v1; predicted
Gpr176 (G protein-coupled receptor 176): listed by NicheNet v1; predicted
Gpr25 (C-X-C chemokine receptor GPR25): listed by NicheNet v1; predicted
Gpr27 (Probable G protein-coupled receptor 27): listed by NicheNet v1; predicted
Gpr45 (Protein carrier GPR45): listed by NicheNet v1; predicted
Gpr83 (G protein-coupled receptor 83): listed by NicheNet v1; predicted
Hrh2 (Histamine H2 receptor): listed by NicheNet v1; predicted
Htr4 (5-hydroxytryptamine receptor 4): listed by NicheNet v1; predicted
Htr6 (5-hydroxytryptamine receptor 6): listed by NicheNet v1; predicted
Htr7 (5-hydroxytryptamine receptor 7): listed by NicheNet v1; predicted
Mc1r (Melanocyte-stimulating hormone receptor): listed by NicheNet v1; predicted
Mc2r (Adrenocorticotropic hormone receptor): listed by NicheNet v1; predicted
Mc3r (Melanocortin receptor 3): listed by NicheNet v1; predicted
Mc4r (Melanocortin receptor 4): listed by NicheNet v1; predicted
Mc5r (Melanocortin receptor 5): listed by NicheNet v1; predicted
Npsr1 (Neuropeptide S receptor): listed by NicheNet v1; predicted
Ptgdr (Prostaglandin D2 receptor): listed by NicheNet v1; predicted
Ptger2 (Prostaglandin E2 receptor EP2 subtype): listed by NicheNet v1; predicted
Ptger4 (Prostaglandin E2 receptor EP4 subtype): listed by NicheNet v1; predicted
Ptgir (Prostacyclin receptor): listed by NicheNet v1; predicted
Pth2r (Parathyroid hormone 2 receptor): listed by NicheNet v1; predicted
Ramp1 (Receptor activity-modifying protein 1): listed by NicheNet v1; predicted
Rxfp1 (Relaxin receptor 1): listed by NicheNet v1; predicted
Rxfp2 (Relaxin receptor 2): listed by NicheNet v1; predicted
Sctr (Secretin receptor): listed by NicheNet v1; predicted
Taar1 (Trace amine-associated receptor 1): listed by NicheNet v1; predicted
Vipr2 (Vasoactive intestinal polypeptide receptor 2): listed by NicheNet v1; predicted